Organism: Escherichia coli K-12 MG1655
Location: Cell inner membrane; Multi-pass membrane protein
General function: Involved in transporter activity
Specific function: Part of the ABC transporter complex fhuCDB involved in iron(3+)-hydroxamate import. Responsible for the translocation of the substrate across the membrane

Metabolites
Adenosine triphosphate; ADP; Aerobactin; Ferric coprogen; Ferrichrome; Ferrichrome minus Fe(III); Ferroxamine; Hydrogen ion; Phosphate; Water

Gene Ontology
Component: cell part; membrane
Function: transporter activity
Process: establishment of localization; transport

References
PMID 9278503, PMID 2823072, PMID 15919996, PMID 8202364, PMID 16738553, PMID 3020380, PMID 1551849

Protein: Iron(3+)-hydroxamate import system permease protein fhuB (fhuB, b0153, UniProt P06972); also called Ferric hydroxamate uptake protein B, Ferrichrome transport system permease protein fhuB, Ferrichrome uptake protein fhuB, Iron(III)-hydroxamate import system permease protein fhuB